MNXR202459: reaction in the MetaNetX namespace

Reaction: AH2 + 4-O-(beta-D-glucosyl)-4-(E)-coniferyl aldehyde = 4-O-(beta-D-glucosyl)-(E)-coniferol + A
Not balanced or not checked.
Compounds:
- AH2 (MNXM1105763; chebi:17499), H4*, charge 0, SMILES [H][*]([H])([H])[H]
- 4-O-(beta-D-glucosyl)-4-(E)-coniferyl aldehyde (MNXM16830; chebi:136949), C16H20O8, charge 0, SMILES COC1=C(O[C@@H]2O[C@H](CO)[C@@H](O)[C@H](O)[C@H]2O)C=CC(/C=C/C=O)=C1
- 4-O-(beta-D-glucosyl)-(E)-coniferol (MNXM2362; chebi:16220), C16H22O8, charge 0, SMILES COC1=CC(/C=C/CO)=CC=C1O[C@@H]1O[C@H](CO)[C@@H](O)[C@H](O)[C@H]1O
- A (MNXM35; chebi:13193), H4*, charge 0, SMILES [H][*]([H])([H])[H]

The same reaction in each source database:
- Rhea 76463: 4-O-(beta-D-glucosyl)-(E)-coniferol + A = 4-O-(beta-D-glucosyl)-4-(E)-coniferyl aldehyde + AH2
